CAPN9
Organism: Homo sapiens
Identifier: O14815
Protein name: Calpain-9

Regulation collected from pathway and interaction resources:
- AR (Androgen receptor) regulates transcription of CAPN9 [HTRIdb; PMID 20610535]
- hsa-miR-585-3p targets the mRNA of CAPN9 [miRTarBase; PMID 34238324]

Intercellular roles and location: intracellular